Automatic matches of the figure's words to Homo sapiens gene names (unchecked): CBL, GPI, PC

Caption: Schematic diagram of potential mild freezing shock signaling pathways in barley. Signaling molecules, DEGs, non-DEGs, and metabolites or others are shown in red, blue, gray, and black, respectively. Solid arrows indicate positive regulation whereas lines ending with a bar stand for negative regulation. Regulations are direct (solid line) or indirect (dash line). (A) Ca2+signaling. CAM, calmodulin; CAMTA, calmodulin-binding transcription factor; CBL, calcineurin B-like protein; CDPK, calcium-dependent protein kinase. CIPK, CBL-interacting protein kinase; CML, calmodulin-like protein. (B) PtdOH signaling. CDS, cytidine diphosphate-diacylglycerol synthase; CTP, phosphorylcholine cytidylyltransferase; DGK, diacylglycerol kinase; EK, ethanolamine kinase; EPT, cytidine diphosphate-ethanolamine phosphotransferase; GPAT, glycerol 3-phosphate acyltransferase; LPAAT, lysophosphatidic acid acyltransferase; PAP, phosphatidic acid phosphatase; PEAMT, phosphoethanolaminemethyltranferase; PIS, phosphatidylinositol synthase; PLC, phospholipase C; PLD, phospholipase D; PtdOH, phosphatidic acid. (C) CBFs pathway. CBF, C-repeat binding factor; CIR1, circadian 1; COR, cold responsive genes; ICE1, inducer of CBF expression 1; LOS2, low expression of osmotically responsive genes 2; MYB15, Myb domain protein 15. (D) ABA pathway. ABA1, ABA deficient 1; ABF, ABA-responsive elements-binding factor; AREB, ABA-responsive element-binding protein; CYP707A, cytochrome P450-family 707-subfamily A; HB-7, homeobox-7; NCED, nine-cis-epoxycarotenoid dioxygenase; NPQ1, non-photochemical quenching 1; OST1, open stomata 1; PP2C, protein phosphatase 2C; PYL, pyrabactin resistance 1-like; PYR, pyrabactin resistance; SnRK2.5, sucrose non-fermenting 1-related protein kinase 2.5. (E) Jasmonate pathway. ACOX, acyl-CoA oxidase; AOC, allene-oxide cyclase; AOS, allene oxide synthase; COI1, coronatine insensitive 1; JAZ, jasmonate-zim-domain protein 11; KAT, ketoacyl-CoA acyltransferase; LOX, linoleate 13S-lipoxygenase; MFP2, enoyl-CoA hydratase; OPCL1, OPC-8:0 CoA ligase 1; OPR, 12-oxophytodienoate reductase; PLA1, phospholipase A1; PLA2, phospholipase A2. (F) Amylohydrolysis pathway. BGLU, beta-glucosidase; CESA, cellulose synthase; GH, 4-beta-D-glucan 4-glucanohydrolase; GPI, glucose-6-phosphate isomerase; HK, hexokinase; INV, invertase; LSC, levansucrase; PFK, phosphofructokinase; PGM, phosphoglucomutase. PHS, alpha-glucan phosphorylase; SBE, starch branching enzyme; SPP, sucrose-phosphate phosphatase; SPS, sucrose-phosphate synthase; SUS, sucrose synthase; TPP, trehalose-6-phosphate phosphatase; TPS, trehalose-6-phosphate synthase; UGP, UDP-glucose pyrophosphorylase.
Paper: Identification of Mild Freezing Shock Response Pathways in Barley Based on Transcriptome Profiling. Xiaolei Wang, et al. Front Plant Sci. 2016;7:106. PMC4744895, F1
Pathway figure: Schematic diagram of potential mild freezing shock signaling pathways in barley
